N-acetyl-L-aspartate:L-glutamate ligase (ADP, N-acetyl-L-aspartyl-L-glutamate-forming)
KEGG reaction R10678

## Equation
ATP + N-Acetyl-L-aspartate + L-Glutamate <=> ADP + Orthophosphate + N-Acetylaspartylglutamate

## Compounds
* ATP (C00002, C10H16N5O13P3)
* ADP (C00008, C10H15N5O10P2)
* Orthophosphate (C00009, H3PO4)
* L-Glutamate (C00025, C5H9NO4)
* N-Acetyl-L-aspartate (C01042, C6H9NO5)
* N-Acetylaspartylglutamate (C12270, C11H16N2O8)

## Substrate-product pairs
* ATP / ADP (RC00002)
* L-Glutamate / N-Acetylaspartylglutamate (RC00064)
* N-Acetyl-L-aspartate / N-Acetylaspartylglutamate (RC00141)

## Pathways
* Alanine, aspartate and glutamate metabolism (map00250)
* Metabolic pathways (map01100)

## Enzymes
* N-acetylaspartylglutamate synthase (EC 6.3.2.41)
* N-acetylaspartylglutamylglutamate synthase (EC 6.3.2.42)

## Orthologs
* beta-citrylglutamate/N-acetylaspartylglutamate synthase (RIMKLB, NAAGS-I, K18310): human RIMKLB
* N-acetylaspartylglutamate/N-acetylaspartylglutamylglutamate synthase (RIMKLA, NAAGS-II, K18311): human RIMKLA

## Cross-references
* RHEA: 40038
